Dicarboxylic Acids
Rattus norvegicus, Comparative Toxicogenomics Database, MeSH D003998

Dicarboxylic Acids results in increased expression of protein:
- Hif1a (PMID 20881034)
